Reaction: 2'''-acetyl-6'''-hydroxyneomycin-C hydrolase (acetate-forming)
KEGG reaction R08901

## Equation
2'''-N-Acetyl-6'''-deamino-6'''-hydroxyneomycin C + H2O <=> 6'''-Deamino-6'''-hydroxyneomycin C + Acetate

## Compounds
  H2O (C00001, H2O)
  Acetate (C00033, C2H4O2)
  2'''-N-Acetyl-6'''-deamino-6'''-hydroxyneomycin C (C17587, C25H47N5O15)
  6'''-Deamino-6'''-hydroxyneomycin C (C17588, C23H45N5O14)

## Substrate-product pairs
  2'''-N-Acetyl-6'''-deamino-6'''-hydroxyneomycin C / 6'''-Deamino-6'''-hydroxyneomycin C (RC00166)
  Acetate / 2'''-N-Acetyl-6'''-deamino-6'''-hydroxyneomycin C (RC00300)

## Pathways
  Neomycin, kanamycin and gentamicin biosynthesis (map00524)
  Biosynthesis of secondary metabolites (map01110)

## Enzymes
  2'''-acetyl-6'''-hydroxyneomycin C deacetylase (EC 3.5.1.113)

## Orthologs
  2'-N-acetylparomamine deacetylase / 2'''-acetyl-6'''-hydroxyneomycin deacetylase (neoL, K17078)

## Cross-references
  RHEA: 34054

## References
  Truman AW et al. Characterization of the enzyme BtrD from Bacillus circulans and revision of its functional assignment in the biosynthesis of butirosin. Angew Chem Int Ed Engl 46:1462-4 (2007) PMID:17226887
